Text mining of the figure suggests these Homo sapiens genes: PTEN, DAPK1, PANX1

Caption: Summary of excitotoxic pathways, mediators and potential therapeutics. The highlighted neuronal death signaling pathways associated with excitotoxicity are: GluN2B-PSD95-nNOS, GluN2B-DAPK1-p53, GluN2B NMDAR-PTEN, and NMDAR-SFK-Panx1. Further downstream death mediators of excitotoxicity are calpain, MAPK:p38 and JNK, and SREBP1. The interfering peptides and molecules targeting each neurotoxic pathway/mediator are listed in red, and their time windows of administration after stroke onset were previously tested in animal stroke models or clinical trials. *:Peroxynitrite scavengers and antioxidants that may act downstream of the GluN2B-PSD95-nNOS pathway to prevent neurotoxicity. #: Therapeutic time window of the peptides not yet examined in animal ischemic stroke model. Numbers in superscript indicates references in the manuscript
Paper: Targeting NMDA receptors in stroke: new hope in neuroprotection. Qiu Jing Wu, et al. Mol Brain. 2018;11:15. PMC5851248, F5
Pathway figure: Summary of excitotoxic pathways, mediators and potential therapeutics
